Curated chemical-gene interactions, Comparative Toxicogenomics Database (part 14 of 18)
Organism: Homo sapiens

- [the compound co-treated with 1,2,5,6-dibenzanthracene] affects the expression of HIF1A mRNA (PMID 17690111)
- [the compound co-treated with 1-methylphenanthrene] affects the expression of HIF1A mRNA (PMID 17690111)
- [the compound co-treated with benzo(b)fluoranthene] affects the expression of HIF1A mRNA (PMID 17690111)
- [the compound co-treated with dibenzo(a,l)pyrene] affects the expression of HIF1A mRNA (PMID 17690111)
- [the compound co-treated with fluoranthene] affects the expression of HIF1A mRNA (PMID 17690111)
- the compound inhibits the reaction [cobaltous chloride affects the localization of HIF1A protein] (PMID 26350169)
- [the compound co-treated with 1,2,5,6-dibenzanthracene] affects the expression of HMGCR mRNA (PMID 17690111)
- [the compound co-treated with benzo(b)fluoranthene] affects the expression of HMGCR mRNA (PMID 17690111)
- [the compound co-treated with schizandrin B] results in increased expression of HMOX1 mRNA (PMID 25946486)
- [the compound co-treated with schizandrin B] results in increased expression of HMOX1 protein (PMID 25946486)
- [the compound co-treated with sodium arsenite] results in increased expression of HMOX1 mRNA (PMID 11854143)
- [Cadmium Chloride co-treated with the compound] results in increased expression of HMOX1 mRNA (PMID 25170436)
- [Ethanol co-treated with the compound] results in increased expression of HMOX1 mRNA (PMID 35412187)
- NFE2L2 mutant form inhibits the reaction [[the compound co-treated with schizandrin B] results in increased expression of HMOX1 mRNA] (PMID 25946486)
- NFE2L2 mutant form inhibits the reaction [[the compound co-treated with schizandrin B] results in increased expression of HMOX1 protein] (PMID 25946486)
- Methionine inhibits the reaction [the compound results in increased expression of HNMT protein] (PMID 22138271)
- PARG affects the reaction [the compound results in increased expression of HNRNPA1 protein] (PMID 25628927)
- [Soot co-treated with the compound] results in increased expression of HNRNPH3 protein modified form (PMID 24464499)
- [Soot co-treated with the compound] results in decreased expression of HNRNPK protein modified form (PMID 24464499)
- [Soot co-treated with the compound] results in increased expression of HNRNPK protein modified form (PMID 24464499)
- HRAS mRNA results in increased susceptibility to the compound (PMID 22048643)
- [the compound co-treated with 4-(N-methyl-N-nitrosamino)-1-(3-pyridyl)-1-butanone] results in increased expression of HSD11B2 mRNA (PMID 20146248)
- Grape Seed Proanthocyanidins inhibits the reaction [[the compound co-treated with 4-(N-methyl-N-nitrosamino)-1-(3-pyridyl)-1-butanone] results in increased expression of HSD11B2 mRNA] (PMID 20146248)
- 1-cyclopropyl-4-(4-((5-methyl-3-(3-(4-(trifluoromethoxy)phenyl)-1,2,4-oxadiazol-5-yl)-1H-pyrazol-1-yl)methyl)pyridin-2-yl)piperazine inhibits the reaction [the compound results in increased expression of HSP90AA1 mRNA] (PMID 35487446)
- 1-cyclopropyl-4-(4-((5-methyl-3-(3-(4-(trifluoromethoxy)phenyl)-1,2,4-oxadiazol-5-yl)-1H-pyrazol-1-yl)methyl)pyridin-2-yl)piperazine inhibits the reaction [the compound results in increased expression of HSP90AA1 protein] (PMID 35487446)
- [the compound co-treated with benzo(b)fluoranthene] affects the expression of HSP90AA1 mRNA (PMID 17690111)
- HSP90AA1 protein promotes the reaction [the compound results in increased expression of HSPA8 protein] (PMID 35487446)
- HSP90AA1 protein promotes the reaction [the compound results in increased expression of LAMP2 mRNA] (PMID 35487446)
- HSP90AA1 protein promotes the reaction [the compound results in increased expression of LAMP2 protein] (PMID 35487446)
- HSP90AA1 protein results in increased susceptibility to the compound (PMID 35487446)
- HSPA1A gene SNP results in increased susceptibility to [[Coke results in increased abundance of Air Pollutants, Occupational] which results in increased abundance of the compound] (PMID 31730894)
- [Soot co-treated with the compound] results in increased expression of HSPA4 protein modified form (PMID 24464499)
- 1-cyclopropyl-4-(4-((5-methyl-3-(3-(4-(trifluoromethoxy)phenyl)-1,2,4-oxadiazol-5-yl)-1H-pyrazol-1-yl)methyl)pyridin-2-yl)piperazine inhibits the reaction [the compound results in increased expression of HSPA8 protein] (PMID 35487446)
- PARG affects the reaction [the compound results in increased expression of HSPA8 protein] (PMID 25628927)
- [Air Pollutants results in increased abundance of the compound] which results in decreased expression of HSPD1 protein (PMID 36982514)
- [2-methyl-2H-pyrazole-3-carboxylic acid (2-methyl-4-o-tolylazophenyl)amide co-treated with the compound] results in increased expression of ICAM1 protein (PMID 31748929)
- [Soot co-treated with the compound] results in decreased expression of IDH3A protein (PMID 24464499)
- chlorophyllin inhibits the reaction [the compound results in increased expression of IFI27 mRNA] (PMID 19152381)
- chlorophyllin inhibits the reaction [the compound results in increased expression of IFI30 mRNA] (PMID 19152381)
- chlorophyllin inhibits the reaction [the compound results in increased expression of IFI6 mRNA] (PMID 19152381)
- chlorophyllin inhibits the reaction [the compound results in increased expression of IFIT1 mRNA] (PMID 19152381)
- chlorophyllin inhibits the reaction [the compound results in increased expression of IFIT3 mRNA] (PMID 19152381)
- chlorophyllin inhibits the reaction [the compound results in increased expression of IFITM1 mRNA] (PMID 19152381)
- [the compound co-treated with caffeic acid phenethyl ester] results in decreased expression of IFNG protein (PMID 24289642)
- [the compound co-treated with Resveratrol] results in decreased expression of IFNG protein (PMID 24289642)
- [the compound co-treated with thymoquinone] results in decreased expression of IFNG protein (PMID 24289642)
- [the compound co-treated with 1,2,5,6-dibenzanthracene] affects the expression of IGF1 mRNA (PMID 17690111)
- [the compound co-treated with 1-methylphenanthrene] affects the expression of IGF1 mRNA (PMID 17690111)
- [the compound co-treated with benzo(b)fluoranthene] affects the expression of IGF1 mRNA (PMID 17690111)
- [the compound co-treated with dibenzo(a,l)pyrene] affects the expression of IGF1 mRNA (PMID 17690111)
- [the compound co-treated with fluoranthene] affects the expression of IGF1 mRNA (PMID 17690111)
- IGF1 protein inhibits the reaction [the compound results in increased expression of IL18 protein] (PMID 30726812)
- IGF1 protein inhibits the reaction [the compound results in increased expression of IL1B protein] (PMID 30726812)
- IGF1 protein inhibits the reaction [the compound results in increased expression of NOS2 protein] (PMID 30726812)
- IGF1 protein inhibits the reaction [the compound results in increased expression of PTGS2 protein] (PMID 30726812)
- [the compound co-treated with 1,2,5,6-dibenzanthracene] affects the expression of IGF2 mRNA (PMID 17690111)
- [the compound co-treated with benzo(b)fluoranthene] affects the expression of IGF2 mRNA (PMID 17690111)
- [the compound co-treated with 1,2,5,6-dibenzanthracene] affects the expression of IGFBP1 mRNA (PMID 17690111)
- [the compound co-treated with 1-methylphenanthrene] affects the expression of IGFBP1 mRNA (PMID 17690111)
- [the compound co-treated with benzo(b)fluoranthene] affects the expression of IGFBP1 mRNA (PMID 17690111)
- [the compound co-treated with dibenzo(a,l)pyrene] affects the expression of IGFBP1 mRNA (PMID 17690111)
- chlorophyllin inhibits the reaction [the compound results in increased expression of IGFBP3 mRNA] (PMID 19152381)
- alpha-naphthoflavone inhibits the reaction [[the compound co-treated with Lipopolysaccharides] affects the expression of IL10 mRNA] (PMID 11737050)
- alpha-naphthoflavone inhibits the reaction [[the compound co-treated with Lipopolysaccharides] affects the expression of IL10 protein] (PMID 11737050)
- [the compound co-treated with Lipopolysaccharides] affects the expression of IL10 mRNA (PMID 11737050)
- [the compound co-treated with Lipopolysaccharides] affects the expression of IL10 protein (PMID 11737050)
- [2-(4-morpholinyl)-8-phenyl-4H-1-benzopyran-4-one co-treated with the compound] results in increased expression of IL18 protein (PMID 30726812)
- 2-(2-amino-3-methoxyphenyl)-4H-1-benzopyran-4-one inhibits the reaction [the compound results in increased expression of IL1A mRNA] (PMID 20464547)
- 4-(4-fluorophenyl)-2-(4-hydroxyphenyl)-5-(4-pyridyl)imidazole inhibits the reaction [the compound results in increased expression of IL1A mRNA] (PMID 20464547)
- chlorophyllin inhibits the reaction [the compound results in increased expression of IL1A mRNA] (PMID 19152381)
- 2-(4-morpholinyl)-8-phenyl-4H-1-benzopyran-4-one promotes the reaction [the compound results in increased expression of IL1B protein] (PMID 30726812)
- alpha-naphthoflavone inhibits the reaction [the compound results in increased expression of IL1B mRNA] (PMID 14993811)
- the compound affects the reaction [IL1B protein affects the expression of ITGB1 mRNA] (PMID 35405071)
- the compound affects the reaction [IL1B protein affects the expression of MMP2 mRNA] (PMID 35405071)
- beta Carotene promotes the reaction [the compound results in increased secretion of IL1B protein] (PMID 21447443)
- pyrazolanthrone inhibits the reaction [the compound results in increased secretion of IL1B protein] (PMID 21447443)
- pyrazolanthrone inhibits the reaction [beta Carotene promotes the reaction [the compound results in increased secretion of IL1B protein]] (PMID 21447443)
- Quercetin inhibits the reaction [the compound results in increased secretion of IL1B protein] (PMID 21447443)
- Quercetin inhibits the reaction [beta Carotene promotes the reaction [the compound results in increased secretion of IL1B protein]] (PMID 21447443)
- chlorophyllin inhibits the reaction [the compound results in increased expression of IL22RA1 mRNA] (PMID 19152381)
- 3',4'-dimethoxyflavone inhibits the reaction [the compound results in increased expression of IL24 mRNA] (PMID 28351761)
- 3',4'-dimethoxyflavone inhibits the reaction [the compound results in increased expression of IL24 protein] (PMID 28351761)
- [the compound co-treated with TNF protein] results in increased expression of IL6 mRNA (PMID 23396138)
- IL6 protein affects the reaction [the compound results in increased expression of SOCS3 protein] (PMID 31748929)
- [IL6 protein co-treated with the compound] results in decreased expression of MIR27B mRNA (PMID 31515600)
- nifuroxazide inhibits the reaction [the compound results in increased secretion of IL6 protein] (PMID 31748929)
- SOCS3 protein affects the reaction [the compound results in increased secretion of IL6 protein] (PMID 31748929)
- chlorophyllin inhibits the reaction [the compound results in increased expression of ISG15 mRNA] (PMID 19152381)
- [the compound co-treated with Calcitriol] results in increased expression of ITGAM protein (PMID 29524502)
- Nitrogen Oxides inhibits the reaction [the compound results in increased expression of JUN protein] (PMID 16041517)
- pyrazolanthrone inhibits the reaction [the compound results in increased expression of JUN protein] (PMID 16041517)
- [2-amino-1-methyl-6-phenylimidazo(4,5-b)pyridine co-treated with 4-biphenylamine co-treated with the compound] affects the localization of KDM1A protein (PMID 17468514)
- chlorophyllin inhibits the reaction [the compound results in increased expression of KL mRNA] (PMID 19152381)
- METTL3 protein promotes the reaction [[sodium arsenite co-treated with the compound] results in increased expression of KLF4 protein] (PMID 37972769)
- [[sodium arsenite results in increased abundance of Arsenic] which co-treated with the compound] results in increased expression of KLF4 protein (PMID 32802178)
- MCL1 protein affects the reaction [[[sodium arsenite results in increased abundance of Arsenic] which co-treated with the compound] results in increased expression of KLF5 protein] (PMID 32802178)
- METTL3 protein promotes the reaction [[sodium arsenite co-treated with the compound] results in increased expression of KLF5 protein] (PMID 37972769)
- [sodium arsenite co-treated with the compound] results in increased expression of KLF5 protein (PMID 37972769)
- [[sodium arsenite results in increased abundance of Arsenic] which co-treated with the compound] results in increased expression of KLF5 protein (PMID 32802178)
- [the compound co-treated with 1-methylphenanthrene] affects the expression of KLF6 mRNA (PMID 17690111)
- alpha-naphthoflavone inhibits the reaction [the compound inhibits the reaction [Dihydrotestosterone results in increased expression of KLK3 mRNA]] (PMID 12799773)
- alpha-naphthoflavone inhibits the reaction [the compound inhibits the reaction [Dihydrotestosterone results in increased expression of KLK3 protein]] (PMID 12799773)
- the compound inhibits the reaction [Dihydrotestosterone results in increased expression of KLK3 mRNA] (PMID 12799773)
- the compound inhibits the reaction [Dihydrotestosterone results in increased expression of KLK3 protein] (PMID 12799773)
- Proadifen promotes the reaction [the compound inhibits the reaction [Dihydrotestosterone results in increased expression of KLK3 protein]] (PMID 12799773)
- [Soot co-treated with the compound] results in decreased expression of KRT10 protein modified form (PMID 24464499)
- [the compound co-treated with 4-(N-methyl-N-nitrosamino)-1-(3-pyridyl)-1-butanone] results in increased expression of KRT15 mRNA (PMID 20146248)
- [Soot co-treated with the compound] results in decreased expression of KRT18 protein modified form (PMID 24464499)
- [Soot co-treated with the compound] results in increased expression of KRT7 protein modified form (PMID 24464499)
- 1-cyclopropyl-4-(4-((5-methyl-3-(3-(4-(trifluoromethoxy)phenyl)-1,2,4-oxadiazol-5-yl)-1H-pyrazol-1-yl)methyl)pyridin-2-yl)piperazine inhibits the reaction [the compound results in increased expression of LAMP2 mRNA] (PMID 35487446)
- 1-cyclopropyl-4-(4-((5-methyl-3-(3-(4-(trifluoromethoxy)phenyl)-1,2,4-oxadiazol-5-yl)-1H-pyrazol-1-yl)methyl)pyridin-2-yl)piperazine inhibits the reaction [the compound results in increased expression of LAMP2 protein] (PMID 35487446)
- 5-(2,4-dihydroxy-5-isopropylphenyl)-4-(4-morpholin-4-ylmethylphenyl)isoxazole-3-carboxylic acid ethylamide inhibits the reaction [the compound results in increased expression of LAMP2 mRNA] (PMID 37390851)
- 5-(2,4-dihydroxy-5-isopropylphenyl)-4-(4-morpholin-4-ylmethylphenyl)isoxazole-3-carboxylic acid ethylamide inhibits the reaction [the compound results in increased expression of LAMP2 protein] (PMID 37390851)
- [Soot co-treated with the compound] results in increased expression of LASP1 protein (PMID 24464499)
- [Soot co-treated with the compound] results in increased expression of LGALS1 protein modified form (PMID 24464499)
- LINC00673 affects the reaction [the compound results in increased expression of MMP9 protein] (PMID 31778776)
- LINC00673 affects the reaction [the compound results in increased expression of VIM protein] (PMID 31778776)
- [Soot co-treated with the compound] results in increased expression of LMNA protein (PMID 24464499)
- Ascorbic Acid inhibits the reaction [the compound results in decreased methylation of LPAR2 promoter] (PMID 27901495)
- Ascorbic Acid inhibits the reaction [the compound results in increased expression of LPAR2 mRNA] (PMID 27901495)
- Vitamin B 6 inhibits the reaction [the compound results in increased expression of LPAR2 mRNA] (PMID 27901495)
- [Soot co-treated with the compound] results in increased expression of LPP protein modified form (PMID 24464499)
- [4-(N-methyl-N-nitrosamino)-1-(3-pyridyl)-1-butanone co-treated with the compound] results in increased phosphorylation of MAP2K1 protein (PMID 21882252)
- Catechin inhibits the reaction [[4-(N-methyl-N-nitrosamino)-1-(3-pyridyl)-1-butanone co-treated with the compound] results in increased phosphorylation of MAP2K1 protein] (PMID 21882252)
- [4-(N-methyl-N-nitrosamino)-1-(3-pyridyl)-1-butanone co-treated with the compound] results in increased phosphorylation of MAP2K2 protein (PMID 21882252)
- Catechin inhibits the reaction [[4-(N-methyl-N-nitrosamino)-1-(3-pyridyl)-1-butanone co-treated with the compound] results in increased phosphorylation of MAP2K2 protein] (PMID 21882252)
- Nitrogen Oxides inhibits the reaction [the compound results in increased expression of MAP3K1 protein] (PMID 16041517)
- chlorophyllin inhibits the reaction [the compound results in increased expression of MAP3K12 mRNA] (PMID 19152381)
- 2-(2-amino-3-methoxyphenyl)-4H-1-benzopyran-4-one inhibits the reaction [the compound results in increased phosphorylation of MAPK1 protein] (PMID 26359795)
- 2,4,4'-trichlorobiphenyl inhibits the reaction [the compound results in increased phosphorylation of MAPK1 protein] (PMID 20840854)
- 2,4,5,2',4',5'-hexachlorobiphenyl inhibits the reaction [the compound results in increased phosphorylation of MAPK1 protein] (PMID 20840854)
- 2,4,5,2',5'-pentachlorobiphenyl inhibits the reaction [the compound results in increased phosphorylation of MAPK1 protein] (PMID 20840854)
- 3,4,5,3',4'-pentachlorobiphenyl promotes the reaction [the compound results in increased phosphorylation of MAPK1 protein] (PMID 20840854)
- [4-(N-methyl-N-nitrosamino)-1-(3-pyridyl)-1-butanone co-treated with the compound] results in increased phosphorylation of MAPK1 protein (PMID 21882252)
- Acetylcysteine inhibits the reaction [the compound results in increased phosphorylation of MAPK1 protein] (PMID 25724548, 33421718)
- alizarin inhibits the reaction [the compound results in increased phosphorylation of MAPK1 protein] (PMID 33421718)
- the compound promotes the reaction [[sodium arsenite results in increased abundance of Arsenic] which results in increased phosphorylation of MAPK1 protein] (PMID 32062438)
- the compound results in increased phosphorylation of and results in increased activity of MAPK1 protein (PMID 34329126)
- Catechin inhibits the reaction [[4-(N-methyl-N-nitrosamino)-1-(3-pyridyl)-1-butanone co-treated with the compound] results in increased phosphorylation of MAPK1 protein] (PMID 21882252)
- Dasatinib inhibits the reaction [the compound results in increased phosphorylation of MAPK1 protein] (PMID 29545172, 33393179)
- MAPK1 protein affects the reaction [the compound results in increased expression of MUC5AC mRNA] (PMID 33421718)
- MAPK1 protein affects the reaction [the compound results in increased expression of MUC5AC protein] (PMID 33421718)
- MitoTEMPO inhibits the reaction [the compound results in increased phosphorylation of MAPK1 protein] (PMID 33421718)
- pinocembrin inhibits the reaction [the compound results in increased phosphorylation of MAPK1 protein] (PMID 33393179)
- pinocembrin promotes the reaction [Dasatinib inhibits the reaction [the compound results in increased phosphorylation of MAPK1 protein]] (PMID 33393179)
- pyrazolanthrone inhibits the reaction [the compound results in increased phosphorylation of MAPK1 protein] (PMID 26359795)
- Resveratrol inhibits the reaction [the compound results in increased phosphorylation of MAPK1 protein] (PMID 33421718)
- SOCS3 protein inhibits the reaction [the compound promotes the reaction [[sodium arsenite results in increased abundance of Arsenic] which results in increased phosphorylation of MAPK1 protein]] (PMID 32062438)
- SOCS3 protein inhibits the reaction [[sodium arsenite results in increased abundance of Arsenic] promotes the reaction [the compound results in increased phosphorylation of MAPK1 protein]] (PMID 32062438)
- [sodium arsenite results in increased abundance of Arsenic] promotes the reaction [the compound results in increased phosphorylation of MAPK1 protein] (PMID 32062438)
- StemRegenin 1 inhibits the reaction [the compound results in increased phosphorylation of MAPK1 protein] (PMID 33421718)
- U 0126 affects the reaction [the compound results in decreased phosphorylation of MAPK1 protein] (PMID 24685774)
- U 0126 inhibits the reaction [the compound results in increased phosphorylation of MAPK1 protein] (PMID 26359795, 29545172, 33393179)
- 2-(2-amino-3-methoxyphenyl)-4H-1-benzopyran-4-one inhibits the reaction [the compound results in increased phosphorylation of MAPK3 protein] (PMID 26359795)
- 2,4,4'-trichlorobiphenyl inhibits the reaction [the compound results in increased phosphorylation of MAPK3 protein] (PMID 20840854)
- 2,4,5,2',4',5'-hexachlorobiphenyl inhibits the reaction [the compound results in increased phosphorylation of MAPK3 protein] (PMID 20840854)
- 2,4,5,2',5'-pentachlorobiphenyl inhibits the reaction [the compound results in increased phosphorylation of MAPK3 protein] (PMID 20840854)
- 3,4,5,3',4'-pentachlorobiphenyl promotes the reaction [the compound results in increased phosphorylation of MAPK3 protein] (PMID 20840854)
- [4-(N-methyl-N-nitrosamino)-1-(3-pyridyl)-1-butanone co-treated with the compound] results in increased phosphorylation of MAPK3 protein (PMID 21882252)
- Acetylcysteine inhibits the reaction [the compound results in increased phosphorylation of MAPK3 protein] (PMID 25724548, 33421718)
- alizarin inhibits the reaction [the compound results in increased phosphorylation of MAPK3 protein] (PMID 33421718)
- the compound promotes the reaction [[sodium arsenite results in increased abundance of Arsenic] which results in increased phosphorylation of MAPK3 protein] (PMID 32062438)
- the compound results in increased phosphorylation of and results in increased activity of MAPK3 protein (PMID 34329126)
- Catechin inhibits the reaction [[4-(N-methyl-N-nitrosamino)-1-(3-pyridyl)-1-butanone co-treated with the compound] results in increased phosphorylation of MAPK3 protein] (PMID 21882252)
- Dasatinib inhibits the reaction [the compound results in increased phosphorylation of MAPK3 protein] (PMID 29545172, 33393179)
- MAPK3 mutant form inhibits the reaction [the compound results in increased phosphorylation of MDM2 protein] (PMID 20840854)
- MAPK3 protein affects the reaction [the compound results in increased expression of MUC5AC mRNA] (PMID 33421718)
- MAPK3 protein affects the reaction [the compound results in increased expression of MUC5AC protein] (PMID 33421718)
- MitoTEMPO inhibits the reaction [the compound results in increased phosphorylation of MAPK3 protein] (PMID 33421718)
- pinocembrin inhibits the reaction [the compound results in increased phosphorylation of MAPK3 protein] (PMID 33393179)
- pinocembrin promotes the reaction [Dasatinib inhibits the reaction [the compound results in increased phosphorylation of MAPK3 protein]] (PMID 33393179)
- pyrazolanthrone inhibits the reaction [the compound results in increased phosphorylation of MAPK3 protein] (PMID 26359795)
- Resveratrol inhibits the reaction [the compound results in increased phosphorylation of MAPK3 protein] (PMID 33421718)
- SOCS3 protein inhibits the reaction [the compound promotes the reaction [[sodium arsenite results in increased abundance of Arsenic] which results in increased phosphorylation of MAPK3 protein]] (PMID 32062438)
- SOCS3 protein inhibits the reaction [[sodium arsenite results in increased abundance of Arsenic] promotes the reaction [the compound results in increased phosphorylation of MAPK3 protein]] (PMID 32062438)
- [sodium arsenite results in increased abundance of Arsenic] promotes the reaction [the compound results in increased phosphorylation of MAPK3 protein] (PMID 32062438)
- StemRegenin 1 inhibits the reaction [the compound results in increased phosphorylation of MAPK3 protein] (PMID 33421718)
- U 0126 affects the reaction [the compound results in decreased phosphorylation of MAPK3 protein] (PMID 24685774)
- U 0126 inhibits the reaction [the compound results in increased phosphorylation of MAPK3 protein] (PMID 26359795, 29545172, 33393179)
- [Air Pollutants results in increased abundance of the compound] which results in decreased phosphorylation of MAPK8 protein (PMID 36982514)
- Nitrogen Oxides inhibits the reaction [the compound results in increased expression of MAPK8 protein] (PMID 16041517)
- pyrazolanthrone inhibits the reaction [the compound results in increased expression of MAPK8 protein] (PMID 16041517)
- [the compound co-treated with 1,2,5,6-dibenzanthracene] affects the expression of MCL1 mRNA (PMID 17690111)
- [the compound co-treated with 1-methylphenanthrene] affects the expression of MCL1 mRNA (PMID 17690111)
- [the compound co-treated with benzo(b)fluoranthene] affects the expression of MCL1 mRNA (PMID 17690111)
- [the compound co-treated with Nitrogen Oxides] results in increased expression of MCL1 protein (PMID 16041517)
- benzyloxycarbonylleucyl-leucyl-leucine aldehyde inhibits the reaction [Sirolimus inhibits the reaction [[[sodium arsenite results in increased abundance of Arsenic] which co-treated with the compound] results in increased expression of MCL1 protein]] (PMID 32802178)
- benzyloxycarbonylleucyl-leucyl-leucine aldehyde inhibits the reaction [USP7 protein affects the reaction [[[sodium arsenite results in increased abundance of Arsenic] which co-treated with the compound] results in increased expression of MCL1 protein]] (PMID 32802178)
- benzyloxycarbonylleucyl-leucyl-leucine aldehyde inhibits the reaction [Wortmannin inhibits the reaction [[[sodium arsenite results in increased abundance of Arsenic] which co-treated with the compound] results in increased expression of MCL1 protein]] (PMID 32802178)
- MCL1 protein affects the reaction [[[ABT-737 co-treated with the compound] co-treated with [sodium arsenite results in increased abundance of Arsenic]] results in decreased cleavage of PARP1 protein] (PMID 32802178)
- MCL1 protein inhibits the reaction [Sirolimus inhibits the reaction [[[ABT-737 co-treated with the compound] co-treated with [sodium arsenite results in increased abundance of Arsenic]] results in decreased cleavage of PARP1 protein]] (PMID 32802178)
- MCL1 protein inhibits the reaction [Wortmannin inhibits the reaction [[[ABT-737 co-treated with the compound] co-treated with [sodium arsenite results in increased abundance of Arsenic]] results in decreased cleavage of PARP1 protein]] (PMID 32802178)
- MCL1 protein promotes the reaction [[[ABT-737 co-treated with the compound] co-treated with [sodium arsenite results in increased abundance of Arsenic]] results in decreased cleavage of PARP1 protein] (PMID 32802178)
- Sirolimus inhibits the reaction [[[sodium arsenite results in increased abundance of Arsenic] which co-treated with the compound] results in increased stability of and results in decreased ubiquitination of MCL1 protein] (PMID 32802178)
- [[sodium arsenite results in increased abundance of Arsenic] which co-treated with the compound] results in increased expression of MCL1 protein (PMID 32802178)
- [[sodium arsenite results in increased abundance of Arsenic] which co-treated with the compound] results in increased stability of and results in decreased ubiquitination of MCL1 protein (PMID 32802178)
- USP7 protein affects the reaction [[[sodium arsenite results in increased abundance of Arsenic] which co-treated with the compound] results in increased expression of and results in decreased ubiquitination of MCL1 protein] (PMID 32802178)
- Wortmannin inhibits the reaction [[[sodium arsenite results in increased abundance of Arsenic] which co-treated with the compound] results in increased expression of MCL1 protein] (PMID 32802178)
- Wortmannin inhibits the reaction [[[sodium arsenite results in increased abundance of Arsenic] which co-treated with the compound] results in increased stability of and results in decreased ubiquitination of MCL1 protein] (PMID 32802178)
- 2,4,4'-trichlorobiphenyl inhibits the reaction [the compound results in increased phosphorylation of MDM2 protein] (PMID 20840854)
- 2,4,5,2',4',5'-hexachlorobiphenyl inhibits the reaction [the compound results in increased phosphorylation of MDM2 protein] (PMID 20840854)
- 2,4,5,2',5'-pentachlorobiphenyl inhibits the reaction [the compound results in increased phosphorylation of MDM2 protein] (PMID 20840854)
- 3,4,5,3',4'-pentachlorobiphenyl promotes the reaction [the compound results in increased phosphorylation of MDM2 protein] (PMID 20840854)
- [the compound co-treated with fluoranthene] affects the expression of MDM2 mRNA (PMID 17690111)
- the compound promotes the reaction [TP53 protein binds to MDM2 protein] (PMID 15625077)
- the compound results in increased expression of and results in increased phosphorylation of MDM2 protein (PMID 18096571)

Compound: Benzo(a)pyrene (MeSH D001564)
